Type: protein
Organism: Homo sapiens

Curated causal relations that act on it:
1. AURKB (Aurora kinase B) up-regulates the activity of [this protein] by phosphorylation.
  Evidence (PMID 27030108; Homo sapiens): Together, these data indicate that Aurora B and CDK1 phosphorylate EB2 at distinct sites and maintain the hyperphosphorylation of EB2 and its binding affinity to MTs while SAC activity is sustained.

Regulated entity: MAPRE2
Identifier: Q15555
Protein name: Microtubule-associated protein RP/EB family member 2